MIBiG BGC0001105: onnamide A

Organism: Uncultured bacterium (NCBI taxon 77133)
Biosynthetic class: NRPS, Type I (release by hydrolysis); PKS, Trans-AT type I
Locus: AY688304.2
Annotation: completeness partial, quality questionable.

Compounds
onnamide A: C39H63N5O12, 793.4473 Da; SMILES C[C@H]1[C@@H](C)O[C@]([C@H](O)C(N[C@H]2[C@@]3([H])[C@@H](OCO2)[C@H](OC)C(C)(C)[C@H](C[C@H](O)CCC/C=C/C=C/C=C/C(N[C@H](C(O)=O)CCC/N=C(N)\N)=O)O3)=O)(OC)CC1=C; bioactivity: cytotoxic; structure evidence: NMR; Mass spectrometry; database ids pubchem:10373128

The gene cluster encodes for all onnamides, theopederins and pseudoonnamides.

Genes, in cluster order
AAV97868.1 (139 aa, + strand): putative transposase. predicted role: other
onnA (AAV97869.1; 420 aa, + strand): OnnA. predicted role: biosynthetic; domains Chal_sti_synt_N
onnB (AAV97870.1; 4376 aa, + strand): OnnB. predicted role: biosynthetic; domain order GNAT - ACP - PKS_KS(Trans-AT-KS) - PKS_KR - oMT - PP-binding - PKS_KS(Trans-AT-KS) - Trans-AT_docking - ECH - ECH - ACP_beta - ACP_beta - ACP_beta - PKS_KS(Trans-AT-KS) - Trans-AT_docking - PP-binding
onnC (AAV97871.1; 386 aa, + strand): OnnC. predicted role: other
onnD (AAV97872.1; 317 aa, + strand): OnnD. predicted role: biosynthetic, additional; domain order oMT
onnE (AAV97873.1; 356 aa, + strand): OnnE. predicted role: biosynthetic, additional; domains PhyH
onnF (AAV97874.1; 340 aa, + strand): OnnF. predicted role: biosynthetic, additional; domains PhyH
onnG (AAV97875.1; 321 aa, + strand): OnnG. predicted role: biosynthetic, additional; domain order oMT
onnH (AAV97876.1; 268 aa, + strand): OnnH. predicted role: biosynthetic, additional; domain order oMT
onnI (AAV97877.1; 5052 aa, + strand): OnnI. predicted role: biosynthetic; domain order PKS_KS(Trans-AT-KS) - Trans-AT_docking - PKS_PP - Condensation_LCL - AMP-binding - PCP - PKS_KS(Trans-AT-KS) - Trans-AT_docking - PKS_KR - PKS_PP - PKS_KS(Trans-AT-KS) - Trans-AT_docking - PKS_KR - oMT - PKS_PP - PKS_PP - PKS_KS(Trans-AT-KS)

Assembly line
Module 0 on onnB (PKS trans at starter): GNAT - ACP
Module 1 on onnB (PKS trans at): ketosynthase - ketoreductase (stereochemistry B) - methyltransferase - ACP
Module 2 on onnB (PKS trans at): ketosynthase - Enoyl-CoA dehydratase - Enoyl-CoA dehydratase - ACP - ACP - ACP
Module 3 on onnB (PKS trans at): ketosynthase - ACP
Module 4 on onnI (PKS trans at): ketosynthase - ACP
Module 5 on onnI (NRPS type1): condensation (LCL) - adenylation selecting glycine [Sequence-based prediction]
Module 6 on onnI (PKS trans at): ketosynthase - ketoreductase (stereochemistry B) - ACP
Module 7 on onnI (PKS trans at): ketosynthase - ketoreductase (stereochemistry B) - methyltransferase - ACP - ACP
Module 8 on onnI (PKS trans at): ketosynthase - dehydratase - ketoreductase (stereochemistry B) - Pyran synthase - ACP
Module 9 on onnI (PKS trans at): ketosynthase - ketoreductase (stereochemistry A) - ACP
Module 10 on onnI (PKS trans at): ketosynthase - dehydratase - ketoreductase (stereochemistry B) - ACP
Module 11 on onnI (PKS trans at): ketosynthase

References: PMID 15520376, PMID 24476823, PMID 20464003, PMID 15958059, doi:10.1016/S0040-4020(01)86585-6, doi:10.1016/S0040-4020(99)00841-8, doi:10.1021/ja00222a068